GINsim logical model, repository aurelien-naldi/notebooks: Hernandez_TcellCheckPoints_13april2020 (part 2 of 3)

Publication: PMID 23860253

Nodes starting with "i_" are input nodes and serve to compute stable states.
Nodes starting with "f_" are fixed values and should be reduced as they are not important in a first time for the stable states computation.

##########
Quality check:

- If there is no input except LCK, it auto-phosphorylates uniquely on Y394: pY394LCK becomes active.

- LCK phosphorylated on any site is stable, even if Y394 always gets auto-phosphorylated.

- If CSK is active and then turned off (LCK on, no negative effect on pY505LCK), there are two stable states where pY505LCK is on and off in the same simulation, depending on whether CSK had time or not to have an effect on pY505LCK before its de-activation.

##########
Observations

- LCK/PTPN6/ERK1 feedbacks: the only way to have multistability compatible with an incoherent feedforward loop is by rendering activated PTPN6 insensitive to the consequence of LCK inactivation (add a positive feedback loop on PTPN6).

- At resting steady state, if the simulation starts with non-null Calcium_cyt, it stays because mitochondria is set to 1. Mitochondria should be depending on the cytoskeleton remodelling in one way or another to avoid that. And so should be INF2.

##########
Open questions

- Merge TCRalphabeta and pTCR? This will create additional cycles (thus multistability) in the proximal signalling module with PTPN22, LCKactivity,...

- Need to read and include Davidson, D., Zhong, M. C., Pandolfi, P. P., Bolland, S., Xavier, R. J., Seed, B., Li, X., Gu, H. and Veillette, A. (2016) ‘The Csk-Associated Adaptor PAG Inhibits Effector T Cell Activation in Cooperation with Phosphatase PTPN22 and Dok Adaptors’, Cell Reports, 17(10), pp. 2776–2788. doi: 10.1016/j.celrep.2016.11.035. Especially, check when/how is PTPN22 active on relatively to LCK and LIME1.

##########
LCK module

Answered questions:
* Is it possible to have pS59 phosphorylation without prior pY394 ? Yes.
* Does pS59 on SH2 domain of LCK disrupt binding of:
- PTPN6? Yes, see PMID:12577055.
- PTPN22? Unknown.
- PTPRC? Unknown.
* In a LCK/LIME1/CSK complex, can other phosphatases act on LCK? 
- CSK and LCK bind LIME1 through their SH2 domains (PMID:23931554). 
- PTPN22 binds CSK on its SH3 domain (PMID:23931554). So, a priori, yes? But this hypothesis conpletely dirsupts the model!
- PTPN6 binds LCK on its SH2 domain (PMID:23931554) (and is disrupted by S59 phosphorylation). So, no, PTPN6 binding would be prevented by in-place LIME1 binding.
- PTPRC binds the SH2 domain of LCK (PMID:23931554) (and is physically excluded from micro-clusters formed after TCR triggering (PMID:23931554)). So, no.

##########
CD28 co-stimulation

If no co-stimulation, PP2A is still active because still bound to CD28.
Does PP2A have an effect on ZAP70?
If yes, how is it possible that NFAT (and DGKA) becomes active if the signal is stopped at ZAP70 activation step?

##########
Calcium module

Following TCR engagement:
- Calcium influx happens whithin seconds (PMID:23860253)
- Cytoskeleton needs elevated calcium for actin rearrangements (PMID:23860253) and vice-versa.

See calcium module sub-model.

##########
Apoptosis

APAF1 is an input. How do we decide when it becomes activated?
Same question for BBC3.

- PLCG1_binding: levels 0-1
- PTEN: levels 0-1
- PI3K: levels 0-2. Name:Phosphatidyl Inositol (3,4,5) kinase (PI3K) Description:Complex of two subunits p85 and p110 .
- PIP2: levels 0-1
- IP3: levels 0-1. Name:inositol 1,4,5-trisphosphate (IP3) IUPAC:1D-myo-inositol 1,4,5-tris(phosphate)  CHEBI:203600 . ISBN:9780323222754 Abbas,...,Pillai 2012 (Book) Cited for: IP3-caused cytosolic calcium increase happens fast after TCR stimulation  . PMID:23860253 Joseph,...Barda-Saad 2014 (Review) Cited for: PLCG1 produces IP3 from PIP2 . PMID:26400989 Prakriya,Lewis 2015 (Review) Cited for: Calcium store refill is a slow process . PMID:27048564 Taylor,Konieczny 2016 Cited for: Each IP3R of the IP3R tetramer must bind IP3 for it to open Citing: PMID:27048566 Alzayady,...,Yule 2016
- DAG: levels 0-1. Name:diacylglycerol, 1,2-diglyceride (DAG) IUPAC:1,2-diglycerides  CHEBI:49172 . Description: DAG acts as an anchor to cytosolic proteins like PKC-theta and RasGrp. .
- PIP3: levels 0-1
- PDPK1: levels 0-1. Name:3-phosphoinositide-dependent protein kinase 1 (hPDK1) (EC:2.7.11.1) Gene:PDPK1 (PDK1) UniProt:O15530 HUGO:PDPK1 HGNC:8816 .
- AKT1: levels 0-1
- FOXO1: levels 0-1
- GSK3A: levels 0-1
- GSK3B: levels 0-1. Name:Glycogen synthase kinase-3 beta (EC:2.7.11.26) (GSK-3 beta) Alternative name(s):Serine/threonine-protein kinase GSK3B (EC:2.7.11.1) Gene:GSK3B UniProt:P49841 HUGO:GSK3B HGNC:4617 .
- TP53: levels 0-1
- CDKN1A: levels 0-1
- CDKN1B: levels 0-1
- Quiescence: levels 0-1
- PCNA: levels 0-1
- CTNNB1: levels 0-1
- CCND1: levels 0-1
- MYC: levels 0-1
- Proliferation: levels 0-1
- PRKCQ: levels 0-1. Name:Protein kinase C theta type (EC:2.7.11.13) Alternative name(s):nPKC-theta Gene:PRKCQ (PRKCT) UniProt:Q04759 HUGO:PRKCQ HGNC:9410 . "Calcium-independent and phospholipid-dependent protein kinase." NCBI Gene 5588 (RefSeq 2008) on 24/04/2016 . PMID:21084670 Wen,...,Miller 2010 (Review) Cited for: PKC is a strong CREB activator . PMID:20610546 Balagopalan,...,Sommers 2010 +Cited for: CBL targets PRKCQ for degradation in T cells  PMID:21983831 Chuang,...,Tan 2011 (Research article) +Cited for: PRKCQ necessary for NFKB activation +Cited for: MAP4K3 activates PRKCQ . PMID:22012436 Dustin 2011 (N
- CARD11: levels 0-1. Name:Caspase recruitment domain-containing protein 11 Alternative name(s):CARD-containing MAGUK protein 1 (Carma 1) Gene:CARD11 (CARMA1) UniProt:Q9BXL7 HUGO:CARD11 HGNC:16393 . "[PKC-theta/PRKCQ] Mediates the activation of the canonical NF-kappa-B pathway (NFKB1) by direct phosphorylation of CARD11 on several serine residues, inducing CARD11 association with lipid rafts and recruitment of the BCL10-MALT1 complex, which then activates IKK complex, resulting in nuclear translocation and activation of NFKB1." PRKCQ UniProt Function (04/08/2016) http://www.uniprot.org/uniprot/Q04759 . PMID:1970653
- BCL10: levels 0-1
- MALT1: levels 0-1
- MAP3K7: levels 0-1
- MAP3K3: levels 0-1
- CHUK: levels 0-1. Name:Inhibitor of nuclear factor kappa-B kinase subunit alpha (I-kappa-B kinase alpha, IKK-A, IKK-alpha, IkBKA, IkappaB kinase) (EC:2.7.11.10) Alternative name(s):Conserved helix-loop-helix ubiquitous kinase, I-kappa-B kinase 1 (IKK1), Nuclear factor NF-kappa-B inhibitor kinase alpha (NFKBIKA), Transcription factor 16 (TCF-16) Gene:CHUK (IKKA, TCF16) UniProt:O15111 HUGO:CHUK HGNC:1974 . PMID:21187856 Blonska,Lin 2011 (Review) Cited for: MAP3K7 phosphorylates CHUK Cited for: MAP3K3 phosphorylates CHUK
- IKBKG: levels 0-1. Name:NF-kappa-B essential modulator (NEMO) Alternative name(s):FIP-3, IkB kinase-associated protein 1 (IKKAP1), Inhibitor of nuclear factor kappa-B kinase subunit gamma (I-kappa-B kinase subunit gamma, IKK-gamma, IKKG, IkB kinase subunit gamma), NF-kappa-B essential modifier Gene:IKBKG (FIP3, NEMO) UniProt:Q9Y6K9 HUGO:IKBKG HGNC:5961 . Description: regulatory subunit . PMID:21187856 Blonska,Lin 2011 (Review) =Cited for: CARD11, BCL10 and MALT1 form the CBM complex +Cited for: CBM complex ubiquitinates IKBKG +Cited for: CARD11 binds IKBKG +Cited for: CARD11 ubiquitinates IKBKG  . ISBN:978032322
- IKBKB: levels 0-1. Name:Inhibitor of nuclear factor kappa-B kinase subunit beta (I-kappa-B-kinase beta, IKK-B, IKK-beta, IkBKB) EC:2.7.11.10 Alternative name(s):I-kappa-B kinase 2 (IKK2), Nuclear factor NF-kappa-B inhibitor kinase beta (NFKBIKB) Gene:IKBKB (IKKB) UniProt:O14920 HUGO:IKBKB HGNC:5960 . Description:catalytic subunit . PMID:21187856 Blonska,Lin 2011 (Review) Cited for: MAP3K7 phosphorylates IKBKB  Cited for: MAP3K3 phosphorylates IKBKB
- NFKBIA: levels 0-1. Name:NF-kappa-B inhibitor alpha Gene:NFKBIA (IKBA, MAD3, NFKBI) Alternative name(s):I-kappa-B-alpha (IkB-alpha, IkappaBalpha), Major histocompatibility complex enhancer-binding protein MAD3 UniProt:P25963 HUGO:NFKBIA HGNC:7797 . Sequesters NF-KB.
- NF_KB: levels 0-1. Name:NF-KappaB Description:multiple possible proteins. See TCR activation complexes. . PMID:10925251 Khoshnan,...,Nel 2000 (Research article) +Cited for: NFKB needed for BCL-XL and survival in CD4 T cells . PMID:14729949 Vasudevan,...,Rangnekar 2004 (Research article) +Cited for: NF-KB down-regulates PTEN levels indirectly in mouse embryo fibroblasts +Cited for: NF-KB sequestres CREBBP in mouse embryo fibroblasts +Cited for: NF-KB-sequestred CREBBP cannot activate PTEN in mouse embryo fibroblasts . PMID:21983831 Chuang,...,Tan 2011 (Research article) +Cited for: PRKCQ necessary for NFKB activa
- CREBBP: levels 0-1. Name:CREB-binding protein (EC:2.3.1.48) Gene:CREBBP (CBP) UniProt:Q92793 HUGO:CREBBP HGNC:2348 . PMID:14729949 Vasudevan,...,Rangnekar 2004 (Research article) +Cited for: NF-KB sequestres CREBBP in mouse embryo fibroblasts +Cited for: NF-KB-sequestred CREBBP cannot activate PTEN in mouse embryo fibroblasts . PMID:21084670 Wen,...,Miller 2010 (Review) =Cited for: CREB, CREBBP -Cited for: CREBBP acetylates histones +Cited for: CREBBP is a cofactor for transcription -Cited for: CREB phosphorylation happens before binding to CREBBP -Cited for: CREB/CREBBP complex activates CREB-responsive genes
- FOXP3: levels 0-1
- CTLA4_out: levels 0-1
- Treg: levels 0-1
- BAD: levels 0-1
- BCL2L1: levels 0-1
- VDAC1: levels 0-1
- CYCS: levels 0-1
- Caspase9: levels 0-1
- Survival: levels 0-1
- Apoptosis: levels 0-1
- RPTOR: levels 0-1
- GYS1: levels 0-1
- Glycogenesis: levels 0-1
- mTORC2: levels 0-1
- mTORC1: levels 0-1
- RPS6KA1: levels 0-1
- RPS6KB1: levels 0-1
- TSC1_TSC2: levels 0-1
- RHEB: levels 0-1
- Growth: levels 0-1
- Triglyceride_synthesis: levels 0-1
- Protein_synthesis: levels 0-1
- NCK1: levels 0-1. Name:Cytoplasmic protein NCK1 Alternative name(s):NCK adaptor protein 1 (Nck-1), SH2/SH3 adaptor protein NCK-alpha Gene:NCK1 (NCK) UniProt:P16333 HUGO:NCK1 HGNC:7664 . PMID:20610546 Balagopalan,...,Sommers 2010 Cited for: LCP2's 3 phosphoTYR bind NCK1 Cited for: NCK1 binds between LCP2 and VAV1
- CDC42: levels 0-1. Name:Cell division control protein 42 homolog Alternative name(s):G25K GTP-binding protein Gene:CDC42 UniProt:P60953 HUGO:CDC42 HGNC:1736 . Description: Rho family small G-protein . PMID:12876557 Rudd,Schneider 2003 +Cited for: RAC and CDC42 activate MAP3K1 . PMID:19386893 Huse 2009 (Graphical review) +Cited for: CDC42 activates ARP2/3 through WAS . PMID:22981631 Kannan,...,August 2012 +Cited for: The VAV1 GEF can activate CDC42  . PMID:23931554 Ventimiglia,Alonso 2013 (Review) -Cited for: CDC42 bind INF2 -Cited for: CDC42 regulates LCK transport . PMID:27016526 Srikanth,...,Gwack 2016 +Cited
- WAS: levels 0-1. Name:Wiskott-Aldrich syndrome protein (WASp) Gene:WAS (IMD2) UniProt:P42768 HUGO:WAS HGNC:12731 . PMID:19290927 Gu,...,Pendergast 2009 (Review) Cited for: WAS actvation is not required during T cell activation Cited for: WAS activation is required after symmetry breaking of migrating T cells . PMID:19386893 Huse 2009 (Graphical review) Cited for: CDC42 activates WAS . PMID:20610546 Balagopalan,...,Sommers 2010 Cited for: Activated WAS binds ARP2/3 . PMID:20969869 Park,...,Iritani 2010 (Review) Cited for: WAS basally inactive Cited for: Active CDC42 and PIP2 activates WAS which activates ARP2/3
- RAC1: levels 0-1. Species (id=s713, name=RAC1; TCR_activation_Celine_Hernandez_2.xml)  Protein (id=pr59, name=RAC1) Name:Ras-related C3 botulinum toxin substrate 1 Alternative name(s):Cell migration-inducing gene 5 protein, Ras-like protein TC25, p21-Rac1 Gene:RAC1 (TC25), ORF Names:MIG5 UniProt:P63000 HUGO:RAC1 HGNC:9801 . Description: Rho family G-protein . PMID:10652353 Ohashi,...,Mizuno 2000 (Research article) + Cited for: RAC1 activates LIMK1 . PMID:12876557 Rudd,Schneider 2003 + Cited for: RAC and CDC42 activate MAP3K1 . PMID:19290927 Gu,...,Pendergast 2009 (Review) + Cited for: WASF2 binds RAC1 and ARP2/
- WAVE_cplx: levels 0-1. PMID:19386893 Huse 2009 (Graphical review) Cited for: RAC1 activates ARP2/3 through the WAVE complex . PMID:20969869 Park,...,Iritani 2010 (Review) Cited for: WAVE complex composition  Cited for: WAVE complex activated by RAC1-GTP Cited for: WAVE complex activated by PIP3 Cited for: WAVE complex activated by BAIAP2 Cited for: ABL1 phosphorylates WASF2 participating to its activation
- ARP2_3: levels 0-1. PMID:19290927 Gu,...,Pendergast 2009 (Review) Cited for: WASF2 binds RAC1 and ARP2/3 . PMID:19386893 Huse 2009 (Graphical review) Cited for: RAC1 activates ARP2/3 through the WAVE complex Cited for: CDC42 activates ARP2/3 through WAS . PMID:20610546 Balagopalan,...,Sommers 2010 (Review) Cited for: Activated WAS binds ARP2/3 . PMID:20969869 Park,...,Iritani 2010 (Review) Cited for: Arp2/3 polymerises Actin Cited for: Active CDC42 and PIP2 activates WAS which activates ARP2/3
- PAK1: levels 0-1. Name:Serine/threonine-protein kinase PAK 1 (EC:2.7.11.1) Alternative name(s):Alpha-PAK, p21-activated kinase 1 (PAK-1), p65-PAK Gene:PAK1 UniProt:Q13153 HUGO:PAK1 HGNC:8590 . "Activated by interaction with CDC42 and RAC1. Functions as GTPase effector that links the Rho-related GTPases CDC42 and RAC1 to the JNK MAP kinase pathway." PAK1 UniProt Function (16/12/2016) . PMID:20969869 Park,...,Iritani 2010 (Review) Cited for: PAK1 activates LIMK1 . PMID:27016526 Srikanth,...,Gwack 2016 Cited for: RAC1 and CDC42 activate MAP2K4 and MAP2K7 through PAK1
- LIMK1: levels 0-1. Name:LIM domain kinase 1 (EC:2.7.11.1) (LIMK-1) Gene:LIMK1 (LIMK) UniProt:P53667 HUGO:LIMK1 HGNC:6613 . PMID:10652353 Ohashi,...,Mizuno 2000 (Research article) Cited for: ROCK1 activates LIMK1 Cited for: RAC1 activates LIMK1 Cited for: RHOA activates LIMK1 . PMID:20969869 Park,...,Iritani 2010 (Review) Cited for: PAK1 activates LIMK1 Cited for: LIMK inhibits CFL1
- CFL1: levels 0-1. Name:Cofilin-1 Alternative name(s):18 kDa phosphoprotein (p18), Cofilin non-muscle isoform Gene:CFL1 (CFL) UniProt:P23528 HUGO:CFL1 HGNC:1874 . "[CFL1] Binds to F-actin and exhibits pH-sensitive F-actin depolymerizing activity. Regulates actin cytoskeleton dynamics." CFL1 UniProt Function (04/04/2018) . PMID:20969869 Park,...,Iritani 2010 (Review) Cited for: CFL1 depolymerizes F-actin Cited for: LIMK inhibits CFL1
- HCLS1: levels 0-1. Name:Hematopoietic lineage cell-specific protein Alternative name(s):Hematopoietic cell-specific LYN substrate 1, LckBP1, p75 Gene:HCLS1 (HS1) UniProt:P14317 HUGO:HCLS1 HGNC:4844 . PMID:16782030 Gomez,...,Burkhardt 2006 Cited for: HCLS1 phosphorylation stabilises VAV1 at the immunological synapse . PMID:17259969 Billadeau,...,Gomez 2007 +Cited for: HCLS1 phosphorylation is needed for its activation  Cited for: Activated HCLS1 stabilises actin filaments . PMID:19290927 Gu,...,Pendergast 2009 -Cited for: HCLS1 activates ACTR2/ACTR3 weakly Cited for: HCLS1 stabilises actin structures Cited for: H
- VAV1: levels 0-1
- SH3BP2: levels 0-1
- ABL1: levels 0-1
- Actin_polymerisation: levels 0-1
- RHOA: levels 0-1. Name:Transforming protein RhoA Alternative name(s):Rho cDNA clone 12 (h12) Gene:RHOA (ARH12, ARHA, RHO12) UniProt:P61586 HUGO:RHOA HGNC:667 . Description: Rho family G-protein . PMID:10652353 Ohashi,...,Mizuno 2000 (Research article) Cited for: RHOA activates LIMK1 . PMID:20610546 Balagopalan,...,Sommers 2010 (Review) Cited for: VAV1 activates RHOA . PMID:20969869 Park,...,Iritani 2010 (Review) Cited for: RHOA activates ROCK1
- ROCK1: levels 0-1. Name:Rho-associated protein kinase 1 (EC:2.7.11.1) Alternative name(s):Renal carcinoma antigen NY-REN-35, Rho-associated coiled-coil-containing protein kinase 1, Rho-associated coiled-coil-containing protein kinase I (ROCK-I), p160 ROCK-1 (p160ROCK) Gene:ROCK1 UniProt:Q13464 HUGO:ROCK1 HGNC:10251 . PMID:10652353 Ohashi,...,Mizuno 2000 (Research article) Cited for: ROCK1 activates LIMK1 . PMID:20969869 Park,...,Iritani 2010 (Review) Cited for: RHOA activates ROCK1 Cited for: ROCK1 inhibits MLCP
- MLCP: levels 0-1. Myosin light chain phosphatase Uncertain annotation in UniProt . Name:Protein phosphatase 1 regulatory subunit 12A Alternative name(s):Myosin phosphatase-targeting subunit 1 (Myosin phosphatase target subunit 1), Protein phosphatase myosin-binding subunit Gene:PPP1R12A (MBS, MYPT1) UniProt:O14974 HUGO:PPP1R12A HGNC:7618 . PMID:20969869 Park,...,Iritani 2010 (Review) Cited for: ROCK1 inhibits MLCP  Cited for: MLCP inhibition activates actin contraction/cell migration
- Actin_contraction_migration: levels 0-1
- FYB: levels 0-1
- Adhesion_Integrin: levels 0-1
- IP3R1: levels 0-1. Name:Inositol 1,4,5-trisphosphate receptor type 1 Alternative name(s):IP3 receptor isoform 1 (IP3R 1, InsP3R1), Type 1 inositol 1,4,5-trisphosphate receptor (Type 1 InsP3 receptor) Gene:ITPR1 (INSP3R1) UniProt:Q14643 HUGO:ITPR1 HGNC:6180 . PMID:27048564 Taylor,Konieczny 2016 Cited for: Each IP3R of the IP3R tetramer must bind IP3 for it to open Cited for: IP3R is a homo- or hetero- tetramer Citing: PMID:27048566 Alzayady,...,Yule 2016 Citing: PMID:20980441 Taylor,Tovey 2010
- Calcium_ER: levels 0-1. Represents calcium stored in the endoplasmic reticulum (ER). IP3 binds IP3R1 on the ER membrane, causing release of calcium from the ER into the cytoplasm. . PMID:26400989 Prakriya,Lewis 2015 (Review) Cited for: Calcium store refill is a slow process
- Calcium_cyt: levels 0-2. Represents calcium present in the cytoplasm. IP3 binds IP3R1 on the Endoplasmic Reticulum (ER) membrane, causing release of calcium from the ER into the cytoplasm. . PMID:26400989 Prakriya,Lewis 2015 (Review) Cited for: Calcium store refill is a slow process
- SERCA: levels 0-1
- STIM1: levels 0-1
- ORAI1: levels 0-1
- PMCA: levels 0-1
- Mitochondria: levels 0-1
- Calmodulin: levels 0-1. Name:Calmodulin (CaM) Description:3 potential proteins. See TCR activation complexes. . PMID:15928679 Macian 2005 (Review) +Cited for: Ca++ binds Calmodulin  +Cited for: Ca++-bound Calmodulin activates Calcineurin . PMID:26400989 Prakriya,Lewis 2015 (Review) +Cited for: Ca++ binds Calmodulin -Cited for: Ca++-bound Calmodulin binds ORAI1 -Cited for: ER refilling not sufficient for reversing the SOCE, may imply CaM
- Calcineurin: levels 0-1. Name:Serine/threonine-protein phosphatase 2B catalytic subunit alpha isoform (EC:3.1.3.16) Alternative name(s):CAM-PRP catalytic subunit, Calmodulin-dependent calcineurin A subunit alpha isoform Gene:PPP3CA (CALNA, CNA) UniProt:Q08209 HUGO:PPP3CA HGNC:9314 . Description: Calcineurin complex made out of a catalytic and a regulatory subunit. See TCR activation complexes. . "[PPP3CA] Calcium-dependent, calmodulin-stimulated protein phosphatase. Many of the substrates contain a PxIxIT motif." PPP3CA UniProt Function (10/11/2016) . "[CABIN1] May serve as a negative regulator of T-cell receptor (TCR
- CAMK4: levels 0-1. Name:Calcium/calmodulin-dependent protein kinase type IV (EC:2.7.11.17) (CaMK IV) Alternative name(s):CaM kinase-GR Gene:CAMK4 (CAMK, CAMK-GR, CAMKIV) UniProt:Q16566 HUGO:CAMK4 HGNC:1464 . "Calcium/calmodulin-dependent protein kinase that operates in the calcium-triggered CaMKK-CaMK4 signaling cascade and regulates, mainly by phosphorylation, the activity of several transcription activators, such as CREB1, MEF2D, JUN and RORA, which play pivotal roles in immune response, inflammation, and memory consolidation." CAMK4 UniProt Function (10/11/2016) . PMID:21084670 Wen,...,Miller 2010 (Review) +C
- CAMK2G: levels 0-1. Name:Calcium/calmodulin-dependent protein kinase type II subunit gamma (CaM kinase II subunit gamma, CaMK-II subunit gamma) EC:2.7.11.17 Gene:CAMK2G (CAMK, CAMK-II, CAMKG) UniProt:Q13555 HUGO:CAMK2G HGNC:1463 . "[CAMK2G] Activated by Ca2+/calmodulin. Binding of calmodulin results in conformational change that relieves intrasteric autoinhibition and allows autophosphorylation of Thr-287 which turns the kinase in a constitutively active form and confers to the kinase a Ca2+-independent activity." CAMK2G UniProt Function Enzyme regulation (10/11/2016) citing PMID:14722083 . PMID:21187856 Blonska,
- NFAT_nuc: levels 0-1. Name:Nuclear Factor of Activated T cells (NF-AT) Description:5 potential proteins. See TCR activation complexes. . Model node represents NFAT localized in the nucleus. . +"[GSK3B] Phosphorylates NFATC1/NFATC on conserved serine residues promoting NFATC1/NFATC nuclear export, shutting off NFATC1/NFATC gene regulation, and thereby opposing the action of calcineurin." GSK3B UniProt Function (01/08/2016) . PMID:15928679 Macian 2005 (Review) -Cited for: TCR activation without co-stimulation activates NFAT +Cited for: NFAT forms dimer complexes in the absence of FOS and JUN +Cited for: NFAT dimers i
- PDCD1_out: levels 0-1
- DGKA: levels 0-1
- Anergy: levels 0-1
- RASGRP1: levels 0-1
- HRAS: levels 0-1
- RAF1: levels 0-1
- MAP2K1: levels 0-1
- MAPK3: levels 0-1
- MAPK1: levels 0-1
- ELK1: levels 0-1
- FOS: levels 0-1. Name:Proto-oncogene c-Fos Gene:FOS (G0S7) Alternative name(s):Cellular oncogene fos, G0/G1 switch regulatory protein 7 UniProt:P01100 HUGO:FOS HGNC:3796 .
- MAP3K1: levels 0-1
- MAP3K11: levels 0-1
- MAP2K4: levels 0-1
- MAP2K7: levels 0-1
- JNK: levels 0-1
- JUN: levels 0-1. Name:Transcription factor AP-1 Alternative name(s):Activator protein 1 (AP1), Proto-oncogene c-Jun (V-jun avian sarcoma virus 17 oncogene homolog), p39 Gene:JUN UniProt:P05412 HUGO:JUN HGNC:6204 .
- GADD45A: levels 0-1
- ATF2: levels 0-1
- p38: levels 0-1
- RPS6KA4: levels 0-1
- RPS6KA5: levels 0-1. Name:Ribosomal protein S6 kinase alpha-5 (EC:2.7.11.1) (S6K-alpha-5) Alternative name(s):90 kDa ribosomal protein S6 kinase 5, Nuclear mitogen- and stress-activated protein kinase 1, RSK-like protein kinase (RSKL) Gene:RPS6KA5 (MSK1) UniProt;O75582 HUGO:RPS6KA5 HGNC:10434 .
- CREB1: levels 0-1. Name: Cyclic AMP-responsive element-binding protein 1 (CREB-1, cAMP-responsive element-binding protein 1) Gene:CREB1 UniProt:P16220 HUGO:CREB1 HGNC:2345 . "[CREB1] Phosphorylation-dependent transcription factor that stimulates transcription upon binding to the DNA cAMP response element (CRE)" CREB1 UniProt Function (01/08/2016) http://www.uniprot.org/uniprot/P16220 . PMID:21084670 Wen,...,Miller 2010 (Review) -Cited for: CREB, CREBBP -Cited for: CREB phosphorylation happens before binding to CREBBP +Cited for: CREB/CREBBP complex directly activates CREB-responsive genes -Cited for: ERK1 or ERK
- DUSP1: levels 0-1
- IL2: levels 0-1. Name: Interleukin-2 (IL-2) Alternative name(s):T-cell growth factor (TCGF), INN: Aldesleukin Gene:IL2 UniProt:P60568 HUGO:IL2 HGNC:6001 . "[IL2] Produced by T-cells in response to antigenic or mitogenic stimulation, this protein is required for T-cell proliferation and other activities crucial to regulation of the immune response." IL2 UniProt Function (01/08/2016) . PMID:18059313 Bachman,Oxenius 2007 (Review) +Cited for: IL2 activates proliferation +Cited for: IL2 activates survival  +Cited for: IL2 activates differentiation . ISBN:9780323222754 Abbas,...,Pillai 2012 (Book) +Cited for: NFAT r
- Differentiation: levels 0-1
- Th2: levels 0-1
- PLCG1: levels 0-1

Logical rules
- TCRalphabeta: level 1 if i_pMHCII_binding and i_pMHCII_agonist and ((not i_pMHCII_dose and i_pMHCII_affinity) or (i_pMHCII_dose and not i_pMHCII_affinity)) and not PTPN11; otherwise 0
   inputs: i_pMHCII_affinity (dual effect), i_pMHCII_binding (activates), i_pMHCII_dose (dual effect), PTPN11 (inhibits), i_pMHCII_agonist (activates)
- pTCR: level 1 if TCRalphabeta and (LCK_activity or FYN) and not PTPN22; otherwise 0
   inputs: FYN (activates), PTPN22 (inhibits), LCK_activity (activates), TCRalphabeta (activates)
- CD28: level 1 if (i_CD80 or i_CD86 or i_ICOSLG) and LCK_activity and not (CTLA4 and PP2A); otherwise 0
   inputs: i_CD80 (activates), CTLA4 (inhibits), i_ICOSLG (activates), PP2A (inhibits), LCK_activity (activates), i_CD86 (activates)
- CTLA4: level 1 if i_CD80 or i_CD86; otherwise 0
   inputs: i_CD80 (activates), i_CD86 (activates)